Bacillus subtilis 168: enzymatic reactions outside pathways, EC 5.3

Source: BsubCyc

Reactions:
- α-D-glucose 6-phosphate <=> β-D-fructofuranose 6-phosphate (EC 5.3.1.9; RXN-6182)
   enzyme: glucose-6-phosphate isomerase, encoded by pgi (BSU31350)
- a protein with incorrect disulfide bonds <=> a protein with correct disulfide bonds (EC 5.3.4.1; 5.3.4.1-RXN)
   enzyme: thiol-disulfide isomerase, encoded by ykuV (BSU14230), stoA (BSU13840)
   enzyme: disulfide isomerase, encoded by brxA (BSU21860)
